Pathway figure: NGF-Induced Cell Differentiation and Gene Activation Is Mediated by Integrative Nuclear FGFR1 Signaling (INFS)
Paper: NGF-Induced Cell Differentiation and Gene Activation Is Mediated by Integrative Nuclear FGFR1 Signaling (INFS). Yu-Wei Lee, et al. PLoS One. 2013;8(7):e68931. PMC3707895, F6
Candidate Homo sapiens genes, from OCR of the figure and alias matching: NGF, FGFR1, FGF2, DCX, TH

Caption: (A). Cross-talk between NGF signaling and INFS. NGF stimulates the MAP/ERK pathway resulting in increased RSK1 activity , , which is known to promote the release of newly synthesized FGFR1 from pre-Golgi membranes into the cytosol and accumulation in the cell nucleus . RSK1 binding to FGFR1 in the nucleus decreases FGFR1 mobility promoting the FGFR1 nuclear retention accumulation . Increased nuclear FGFR1 correlates with FGFR1 interaction with Nur proteins , and Nurs also decrease nuclear FGFR1 movement . The FGFR1/Nur complexes generated by NGF stimulation activate Nur-responsive sites on diverse genes. In addition, upregulation of fgf-2 mRNA by NGF () could also contribute to FGFR1 nuclear trafficking since the nuclear accumulation and retention of FGFR1 is facilitated by its ligand FGF-2 , (not shown on diagram). (B) The end-point ssTF of NGF stimulation, in addition to Nurs, include CREB, AP1, and NFKB . The same end-point factors were shown to be activated by nuclear FGFR1 through the CBP/RSK1-dependent feed forward mechanism . This common INFS step may enable coordinated programing of diverse genes necessary for NGF-induced neuronal differentiation.
